TBX18 (Homo sapiens): relations recorded in Comparative Toxicogenomics Database
Pathway Commons computed the links between genes from records about chemicals. Many just mean that two genes share a chemical or a treatment in the cited papers.

TBX18 has its expression controlled by INS [PMID 28628672]; TGFB1 [PMID 30165855].
TBX18 is affected by (-)-epigallocatechin 3-gallate [PMID 22079256]; 17beta-estradiol [PMID 30165855]; 2,3,7,8-tetrachlorodibenzodioxine [PMID 29704546]; 3-isobutyl-1-methyl-7H-xanthine [PMID 28628672]; 4,4'-sulfonyldiphenol [PMID 30616060, 30951980]; CH-223191 [PMID 29704546]; Manganese [PMID 17175027]; N(alpha)-methyl-L-tryptophan [PMID 31054353]; aflatoxin B1 [PMID 27153756]; benzo[a]pyrene [PMID 27901495]; bis(2-ethylhexyl) phthalate [PMID 31163220]; bisphenol A [PMID 28628672, 31601247]; butanal [PMID 26079696]; copper(II) sulfate [PMID 19549813]; dexamethasone [PMID 28628672]; doxorubicin [PMID 29803840]; hydralazine [PMID 17183730]; indometacin [PMID 28628672]; manganese(II) chloride [PMID 17175027]; methylparaben [PMID 31745603]; potassium chromate [PMID 22079256]; temozolomide [PMID 31758290]; valproic acid [PMID 17183730].